Zfp386 (MGI:MGI:1930708)
Organism: Mus musculus
Type: Gene Ontology causal activity model

Annotated activities:
- Zfp386 has chromatin binding [direct assay: PMID 15522233]